Fkrp mouse PMID:31091146
GO-CAM causal activity model. Organism: Mus musculus.
Gene products: Fkrp

Activities:
1. activity of Fkrp [mutant phenotype: PMID 31091146]
   is causally upstream of or within muscle contraction [mutant phenotype: PMID 31091146]

2. activity of Fkrp [mutant phenotype: PMID 31091146]
   is causally upstream of or within muscle structure development [mutant phenotype: PMID 31091146]